Pathway figure: Different signaling pathways activated by the binding of CGs and ROS to NKS
Paper: Na+/K+-ATPase: More than an Electrogenic Pump. Ruben G. Contreras, et al. Int J Mol Sci. 2024 Jun;25(11). PMC11172918, F3
Possible Homo sapiens genes, matched automatically to the figure's text: EGFR, SRC, MTOR, SAMD9L, ORAI1, STIM1

Caption: Different signaling pathways activated by the binding of CGs and ROS to NKS. (A) The diagram depicts several signaling pathways, including the positive inotropic effect shown in the left inset, as well as those activated by SRC and PI3K transactivation within caveolae. Each signaling pathway is represented by arrows of varying colors. Additionally, the diagram includes the representation of the ROS amplification loop. (B) The diagram illustrates the generation of intracellular calcium oscillations and the involvement of molecular components, such as IP3R, ORAi1, and STIM1, along with voltage-dependent calcium channels (VDCCs). Arrows indicate the pathways. The “X” on NCX and NKA indicate diminished activity
